RASSF7 (Homo sapiens): relations recorded in Comparative Toxicogenomics Database
Pathway Commons computed the links between genes from records about chemicals. Many just mean that two genes share a chemical or a treatment in the cited papers.

RASSF7 has its expression controlled by IFNA1 [PMID 20370541]; IFNA13 [PMID 20370541].
RASSF7 is affected by 2,3,7,8-tetrachlorodibenzodioxine [PMID 21570461, 22298810, 22574217]; 2-methylcholine [PMID 21179406]; N(alpha)-methyl-L-tryptophan [PMID 31054353]; Resveratrol [PMID 23557933]; S-(1,2-dichlorovinyl)-L-cysteine [PMID 35811015]; Selenium [PMID 19244175]; Vitamin E [PMID 19244175]; acrylamide [PMID 32763439]; caffeine [PMID 35688186]; cisplatin [PMID 27594783]; lead(0) [PMID 28903495]; lipopolysaccharide [PMID 35811015]; lycopene [PMID 16886892]; paracetamol [PMID 29067470]; phenobarbital [PMID 19159669]; silicon dioxide [PMID 25895662]; triclosan [PMID 30510588]; urethane [PMID 28818685]; valproic acid [PMID 29154799, 37505509]; zidovudine [PMID 20370541]; zoledronic acid [PMID 28871336].